A drug

Properties
- Formula: C17H25NO3. HCl
- Exact mass: 327.1601
- Mol weight: 327.84

Efficacy
- Mydriatic, Muscarinic acetylcholine receptor antagonist

Pathways of the targets
- Neuroactive ligand-receptor interaction (hsa04080)
- Cholinergic synapse (hsa04725)

Class
- Neuropsychiatric agent
- DG01491  Muscarinic cholinergic receptor antagonist

This drug is Cyclopentolate hydrochloride (JP19/USP).
KEGG drug D01002
Also called: Cyclogyl (TN)

Classification
- Anatomical Therapeutic Chemical (ATC) classification > S SENSORY ORGANS > S01 OPHTHALMOLOGICALS > S01F MYDRIATICS AND CYCLOPLEGICS > S01FA Anticholinergics > S01FA04 Cyclopentolate
- USP drug classification > Ophthalmic Agents > Ophthalmic Agents, Other > Cyclopentolate
- Therapeutic category of drugs in Japan > 1  Agents affecting nervous system and sensory organs > 13  Agents affecting sensory organs > 131  Ophthalmic agents > 1311  Mydriatic agents
- Drug groups > Neuropsychiatric agent > DG01491  Muscarinic cholinergic receptor antagonist > DG01141  Cyclopentolate
- Target-based classification of drugs > G Protein-coupled receptors > Rhodopsin family > Acetylcholine (muscarinic) > CHRM
- Drugs listed in the Japanese Pharmacopoeia > Chemicals

Comment
- Therapeutic category: 1311
- ATC code: S01FA04
- Chemical structure group: DG01141
- Product (DG01141): D01002<JP/US>
- Product (mixture): D11698<US>

Cross-references
- CAS: 5870-29-1
- PubChem: 7848065
- ChEBI: 4025
- LigandBox: D01002
- J-GLOBAL: J220.042B
